Reaction: UDP-D-GlcNAc:O-L-fucosylpeptide 3-beta-N-acetyl-D-glucosaminyltransferase
KEGG reaction R09296

[Equation]
UDP-N-acetyl-D-glucosamine + G13052 <=> UDP + G13053

[Pathways]
- Other types of O-glycan biosynthesis (map00514)

[Enzymes]
- O-fucosylpeptide 3-beta-N-acetylglucosaminyltransferase (EC 2.4.1.222)

[Orthologs]
- fringe (FNG, K05948): human LFNG, MFNG, RFNG

[Cross-references]
- RHEA: 70514 70534
